5-Formyl-3-hydroxy-2-methylpyridine-4-carboxylate (cpd03603) in ModelSEED biochemistry

formula C8H6NO4, charge -1, mass 180.0; SMILES Cc1[nH+]cc(C=O)c(C(=O)[O-])c1[O-]; InChIKey JTWNWNJMNSJYDL-UHFFFAOYSA-M

Synonyms: 2-Methyl-3-hydroxy-5-formylpyridine-4-carboxylate

KEGG C06050; ChEBI 140633

Formed in:
- 4-Pyridoxate => 2 H+ + 5-Formyl-3-hydroxy-2-methylpyridine-4-carboxylate (rxn02146)
- NAD + 4-Pyridoxate <=> NADH + H+ + 5-Formyl-3-hydroxy-2-methylpyridine-4-carboxylate (rxn11565, EC 1.1.1.-)
- 4-Pyridoxate + Sulfur-Acceptors <=> 2 H+ + 5-Formyl-3-hydroxy-2-methylpyridine-4-carboxylate + Donor-H2 (rxn49115)
Consumed in:
- 5-Formyl-3-hydroxy-2-methylpyridine-4-carboxylate => 3-Hydroxy-2-methylpyridine-4,5-dicarboxylate (rxn03118)
- H2O + NAD + 5-Formyl-3-hydroxy-2-methylpyridine-4-carboxylate => NADH + 2 H+ + 3-Hydroxy-2-methylpyridine-4,5-dicarboxylate (rxn49294)